Relations of Homo sapiens Ganglioside GD2 (d18:1/24:0) in HumanCyc, through Pathway Commons
The pairs below are inferred automatically from reactions and complexes. Any citations are for those, not for the pair itself.

Ganglioside GD2 (d18:1/24:0) is produced from CMP-N-acetyl-beta-neuraminate(2-); beta-D-GalNAc-(1->4)-[alpha-Neu5Ac-(2->3)]-beta-D-Gal-(1->4)-beta-D-Glc-(1<->1')-Cer.